MNXR177679: RXN0-5128.c

Reaction: CMP (MNXM1103302) + KDOIII-lipopolysaccharide (MNXM527652) = CMP-3-deoxy-beta-D-manno-octulosonate (MNXM1364525) + Lipopolysaccharides (MNXM738754)
Not balanced or not checked.

The same reaction in each source database:
- ModelSEED rxn26119 (RXN0-5128.c): CMP-KDO + Lipopolysaccharides = CMP + KDOIII-lipopolysaccharide
- ModelSEED rxn26120 (RXN0-5128.p): CMP-KDO + Lipopolysaccharides = CMP + KDOIII-lipopolysaccharide
